Ejaculated spermatozoa
Organism: Homo sapiens
Source: UniProt tissue, tissue

Members (7):
1. AQP11, KIT, LINC02914, PRND, RFX4, SPAG4, SPESP1